Relations between molecules in a Homo sapiens pathway from PathBank.
Pathway Commons derived these pairs by rule from the database's reactions. Any PMIDs belong to those reactions, and may not test the pair.

- GOT1 catalyses a step that precedes the step catalysed by FARSA, FARSB; PAH [PMID 9450897, 10727395]; TAT [PMID 6128088, 7460273, 7999802, 27827456].
- GSTZ1 catalyses a step that precedes the step catalysed by FAH [PMID 1998338, 2195095, 5027618, 8364576, 9396740, 10373324 and 5 more].
- HGD catalyses a step that precedes the step catalysed by GSTZ1 [PMID 8782815, 9396740, 10373324, 10876237, 11327815, 12852784 and 4 more].
- HPD catalyses a step that precedes the step catalysed by HGD [PMID 3037254, 5487549, 8782815, 9728330, 10876237, 10942115 and 8 more].
- PAH catalyses a step that precedes the step catalysed by TAT [PMID 3298976, 6128088, 7999802, 8889590, 9642259, 16602095 and 2 more]; YARS1 [PMID 3298976, 8889590, 9642259, 14671330, 16429158].
- TAT catalyses a step that precedes the step catalysed by FARSA, FARSB, PAH, YARS1; GOT1 [PMID 6128088, 7460273, 7999802, 27827456]; HPD [PMID 3037254, 5487549, 6128088, 7999802, 9728330, 10942115 and 7 more].
- Each of water, 4-fumarylacetoacetic acid is consumed under control of FAH.
- dioxygen is consumed under control of HGD, HPD.
- 4-hydroxyphenylpyruvic acid is consumed under control of HPD, TAT.
- Each of L-glutamic acid, keto-phenylpyruvic acid, 2-oxoglutaric acid is consumed under control of GOT1, TAT.
- L-phenylalanine is consumed under control of FARSA, FARSB, GOT1, IL4I1, TAT; PAH [PMID 9450897, 10727395].
- L-tyrosine is consumed under control of IL4I1, YARS1; TAT [PMID 1973834].
- homogentisic acid is consumed under control of HGD.
- 4-maleylacetoacetic acid is consumed under control of GSTZ1.
- sapropterin is consumed under control of PAH.
- Each of water, 4-fumarylacetoacetic acid is used to produce acetoacetic acid, fumaric acid.
- dioxygen is used to produce 4-maleylacetoacetic acid, carbon dioxide, homogentisic acid.
- 4-hydroxyphenylpyruvic acid is used to produce 2-oxoglutaric acid, L-tyrosine, carbon dioxide, homogentisic acid.
- L-glutamic acid is used to produce 2-oxoglutaric acid, L-phenylalanine, L-tyrosine.
- L-phenylalanine is used to produce 4a-hydroxytetrahydrobiopterin [PMID 9450897, 10727395]; L-glutamic acid, ammonia, hydrogen peroxide, keto-phenylpyruvic acid; adenosine 5'-monophosphate [PMID 911815, 1874447, 1998498, 2176490, 2785919, 3170595 and 23 more]; L-tyrosine [PMID 3298976, 4074362, 9450897, 10727395].
- L-tyrosine is used to produce 4-hydroxyphenylpyruvic acid, L-glutamic acid, ammonia, hydrogen peroxide; adenosine 5'-monophosphate [PMID 911815, 1874447, 1998498, 2176490, 2785919, 3170595 and 23 more].
- keto-phenylpyruvic acid is used to produce 2-oxoglutaric acid, L-phenylalanine.
- 2-oxoglutaric acid is used to produce 4-hydroxyphenylpyruvic acid, L-glutamic acid, keto-phenylpyruvic acid.
- homogentisic acid is used to produce 4-maleylacetoacetic acid.
- 4-maleylacetoacetic acid is used to produce 4-fumarylacetoacetic acid.
- sapropterin is used to produce 4a-hydroxytetrahydrobiopterin, L-tyrosine.
- FAH controls production of acetoacetic acid, fumaric acid.
- Each of FARSA, FARSB, YARS1 controls production of adenosine 5'-monophosphate.
- GOT1 controls production of 2-oxoglutaric acid, L-glutamic acid, L-phenylalanine, keto-phenylpyruvic acid.
- GSTZ1 controls production of 4-fumarylacetoacetic acid.
- HGD controls production of 4-maleylacetoacetic acid.
- HPD controls production of carbon dioxide, homogentisic acid.
- IL4I1 controls production of 4-hydroxyphenylpyruvic acid, keto-phenylpyruvic acid; ammonia, hydrogen peroxide [PMID 17356132].
- PAH controls production of 4a-hydroxytetrahydrobiopterin [PMID 8889590, 9450897, 9642259, 10727395]; L-tyrosine [PMID 9450897, 10727395].
- TAT controls production of 2-oxoglutaric acid, 4-hydroxyphenylpyruvic acid, L-glutamic acid, L-phenylalanine, keto-phenylpyruvic acid; L-tyrosine [PMID 1973834].
- water reacts with 4-fumarylacetoacetic acid.
- dioxygen reacts with 4-hydroxyphenylpyruvic acid, homogentisic acid.
- 4-hydroxyphenylpyruvic acid reacts with L-glutamic acid.
- L-glutamic acid reacts with keto-phenylpyruvic acid.
- L-phenylalanine reacts with 2-oxoglutaric acid, sapropterin.
- L-tyrosine reacts with 2-oxoglutaric acid.
- Found in complexes with one another: FARSA, FARSB [PMID 14681455, 20223217].

Genes (11): FAH, FARSA, FARSB, GOT1, GSTZ1, HGD, HPD, IL4I1, PAH, TAT, YARS1
Small molecules (19): 2-oxoglutaric acid; 4-fumarylacetoacetic acid; 4-hydroxyphenylpyruvic acid; 4-maleylacetoacetic acid; 4a-hydroxytetrahydrobiopterin; L-glutamic acid; L-phenylalanine; L-tyrosine; acetoacetic acid; adenosine 5'-monophosphate; ammonia; carbon dioxide; dioxygen; fumaric acid; homogentisic acid; hydrogen peroxide; keto-phenylpyruvic acid; sapropterin; water

Pathway: Tyrosinemia Type 2 (or Richner-Hanhart Syndrome)